MNXR153550: Fe(III)hydroxamate reductase

Reaction: FMNH2 (MNXM1107623) + 2 Fe(III)hydroxamate (MNXM738412) = FMN (MNXM1364147) + 2 Fe(2+) (MNXM1370983) + 2 Fe(III)hydoxamate, unloaded (MNXM90823)
Not balanced or not checked.

The same reaction in each source database:
- BiGG FE3HOXR2 (Fe(III)hydroxamate reductase): 2 Fe2+ mitochondria + 2 Fe(III)hydoxamate, unloaded + FMN C17H19N4O9P + 2 H+ = 2 Fe(III)hydroxamate + Reduced FMN
